ERLIN1 (ER lipid raft associated 1)
Signalling relations curated in SPIKE. Organism: Homo sapiens.

Interacts with: TRAF6 (Y2H) [PMID 14743216, 17145710]